Curated chemical-gene interactions, Comparative Toxicogenomics Database
Organism: Homo sapiens

Interactions in context:
- BCL2L1 protein results in decreased susceptibility to the compound (PMID 20920557)
- CASP8 protein results in increased susceptibility to the compound (PMID 20920557)

Compound: psymberin (MeSH C498383)
